N1-(5'-phospho-alpha-D-ribosyl)-benzimidazole (cpd35160) in ModelSEED biochemistry

formula C12H13N2O7P, charge -2, mass 328.218; SMILES O=P([O-])([O-])OC[C@H]1O[C@H](n2cnc3ccccc32)[C@H](O)[C@@H]1O; InChIKey YPYFPLLZCVEYCS-KKOKHZNYSA-L

Synonyms: [(2R,3S,4R,5S)-5-(1,3-benzodiazol-1-yl)-3,4-dihydroxyoxolan-2-yl]methyl phosphate; benzimidazole ribotide phosphate

MetaCyc CPD-20829

Formed in:
- Nicotinate ribonucleotide + Benzimidazole <=> H+ + Niacin + N1-(5'-phospho-alpha-D-ribosyl)-benzimidazole (rxn43847)
Consumed in:
- Adenosylcobinamide-GDP + N1-(5'-phospho-alpha-D-ribosyl)-benzimidazole <=> H+ + GMP + Coalpha-[alpha-(benzimidazolyl)]-Cobeta-adenosylcobamide 5'-phosphate (rxn47628)